Relations of Homo sapiens 14,15-EET in Recon X, through Pathway Commons
Pathway Commons derived these pairs by rule from the database's reactions. Any PMIDs belong to those reactions, and may not test the pair.

14,15-EET is produced from arachidonate [PMID 7625847, 8631948, 8651708, 8913342, 9866708, 11451964 and 1 more].